Text mining of the figure suggests these Homo sapiens genes: VDAC1, VDAC2, VDAC3, SLC25A4, SLC25A6, PPID, PPIF, APP, SUCLA2

Caption: Modulation of the mitochondrial permeability transition pore structure. (A) The mPTP is mainly formed by the voltage-dependent calcium channel (VDAC, in orange), adenine nucleotide translocase (ANT, in purple) and cyclophilin D (CypD, in yellow). Under a physiological state, the mPTP presents a reversible conformation and CypD is not part of the protein complex and mainly resides into the mitochondrial matrix (MM). An interaction of the components, triggered by an apoptotic stimulus, induces the formation and opening of the mPTP, generating an irreversible response, that allows the entry of water and solutes into the MM. (B) In the context of AD, Aβ oligomers induce the translocation of CypD from the MM to the IMM to facilitate their interaction with ANT, and therefore the formation and opening of the mPTP. This final step induces uncontrolled release of calcium and mitochondrial swelling.
Paper: How the Wnt signaling pathway protects from neurodegeneration: the mitochondrial scenario. Macarena S. Arrázola, et al. Front Cell Neurosci. 2015;9:166. PMC4419851, F1
Pathway figure: Modulation of the mitochondrial permeability transition pore structure
